MNXR205466: reaction in the MetaNetX namespace

Reaction: (9Z,12Z,15Z,18Z)-tetracosatetraenoyl-CoA (MNXM1104014) + (S)-carnitine (MNXM1105736) = (9Z,12Z,15Z,18Z)-Tetracosa-9,12,15,18-tetraenoylcarnitine (MNXM1505110) + CoA (MNXM727276)
Mass and charge balanced.
Compounds:
- (9Z,12Z,15Z,18Z)-tetracosatetraenoyl-CoA (MNXM1104014; chebi:74087), C45H70N7O17P3S, charge -4, SMILES CCCCC/C=C\C/C=C\C/C=C\C/C=C\CCCCCCCC(=O)SCCNC(=O)CCNC(=O)[C@H](O)C(C)(C)COP(=O)([O-])OP(=O)([O-])OC[C@H]1O[C@@H](N2C=NC3=C2N=CN=C3N)[C@H](O)[C@@H]1OP(=O)([O-])[O-]
- (S)-carnitine (MNXM1105736; chebi:11060), C7H15NO3, charge 0, SMILES C[N+](C)(C)C[C@@H](O)CC(=O)[O-]
- (9Z,12Z,15Z,18Z)-Tetracosa-9,12,15,18-tetraenoylcarnitine (MNXM1505110; hmdb:HMDB0241634), C31H53NO4, charge 0, SMILES CCCCCC=CCC=CCC=CCC=CCCCCCCCC(=O)OC(CC(=O)[O-])C[N+](C)(C)C
- CoA (MNXM727276; chebi:57287), C21H32N7O16P3S, charge -4, SMILES CC(C)(COP(=O)([O-])OP(=O)([O-])OC[C@H]1O[C@@H](N2C=NC3=C2N=CN=C3N)[C@H](O)[C@@H]1OP(=O)([O-])[O-])[C@@H](O)C(=O)NCCC(=O)NCCS

The same reaction in each source database:
- VMH HMR_2926: L-Carnitine + tetracosatetraenoyl coenzyme A => Coenzyme A + Tetracosatetraenoyl carnitine
- VMH TETTET6CPT1: L-Carnitine + tetracosatetraenoyl coenzyme A => Coenzyme A + Tetracosatetraenoyl carnitine
- VMH TETTET6CPT2: Coenzyme A + Tetracosatetraenoyl carnitine => L-Carnitine + tetracosatetraenoyl coenzyme A
